carfentanil
Homo sapiens, Comparative Toxicogenomics Database, MeSH C017114

Interactions in context:
- CYP2C8 protein results in increased metabolism of carfentanil (PMID 33652071)
- CYP2C9 protein results in increased metabolism of carfentanil (PMID 33652071)
- CYP3A4 protein results in increased metabolism of carfentanil (PMID 33652071)
- CYP3A5 protein results in increased metabolism of carfentanil (PMID 33652071)
- Capsaicin inhibits the reaction [carfentanil binds to OPRM1 protein] (PMID 12406535)
- Cocaine affects the reaction [carfentanil binds to OPRM1 protein] (PMID 15953495)
